Dcaf5: innate immunity interactions
Curated in InnateDB. Organism: Mus musculus.

Complex of 291 interactors (physical association; G3bp1 rna, Mug1 rna, Sepsecs rna, Kif24 rna, Rtn3 rna, Tmem210 rna, Bpifb5 rna, Bcas1 rna, Mamld1 rna, 4933411K16Rik rna, Mfge8 rna, Tead3 rna, Cope rna, P4htm rna, Dnttip1 rna, Rab11fip2 rna, Dnajc10 rna, Src rna, Fbxo28 rna, Fstl4 rna, Mrpl15 rna, Zc3h10 rna, Mob3b rna, Mt4 rna, Bdkrb1 rna, Hmox1 rna, 6030452D12Rik rna, Ubr3 rna, Ikbke rna, Ctnna1 rna, Dcaf7 rna, Kndc1 rna, Camk1g rna, Dcaf5 rna, Hira rna, Ranbp2 rna, Kpnb1 rna, Mink1 rna, BC025446 rna, 1700019G17Rik rna, Ddx17 rna, Taar9 rna, Pgf rna, Mapk8ip2 rna, Rps2 rna, Slc25a4 rna, Chid1 rna, Slc25a1 rna, Pycrl rna, Tmprss3 rna, Gm6460 rna, Draxin rna, Tnxb rna, Fus rna, Rangap1 rna, Stk17b rna, Gtpbp6 rna, Fgfr4 rna, Miox rna, 2310061C15Rik rna, Tnrc6c rna, Nlrc5 rna, Epn1 rna, Dlst rna, Neu1 rna, Asb13 rna, Rere rna, Luc7l2 rna, Srsf1 rna, Ccnc rna, Ebf4 rna, Chd4 rna, Mknk2 rna, Hadh rna, Scarf2 rna, 2310036O22Rik rna, Acsf2 rna, Cxcr4 rna, Ddi2 rna, Mtch2 rna, Zfp692 rna, Ifngr2 rna, March6 rna, Rundc3a rna, Snhg3 rna, Kpna2 rna, Sox15 rna, BC005537 rna, Hdac10 rna, Pcsk7 rna, Npm3 rna, Pfkl rna, Gabarap rna, Serpina10 rna, Ddx51 rna, Sdk2 rna, Csnk1g2 rna, Pi4ka rna, Rnf115 rna, Sumo3 rna, Gnpat rna, Masp2 rna, Tbrg4 rna, Vamp2 rna, Sdf2l1 rna, Alg9 rna, Cth rna, Parvg rna, Tssk5 rna, Sh3rf1 rna, Zranb2 rna, Sec24c rna, Recql5 rna, Psmd6 rna, Parl rna, Rsl24d1 rna, Rnf5 rna, Mdn1 rna, Rab4b rna, Rexo1 rna, Thumpd3 rna, Atp13a2 rna, Pou2af1 rna, Timm23 rna, Chd3 rna, Tmbim6 rna, Ifrd2 rna, Srsf5 rna, Gnas rna, Smg5 rna, Hnrnpab rna, Mal rna, Pex19 rna, Srpr rna, Rnf4 rna, Olfr1163 rna, Traf2 rna, Bap1 rna, Aspa rna, Shisa5 rna, Acaca rna, Ddx50 rna, Olfr684 rna, Rbx1 rna, Coq6 rna, Dtnb rna, Eif4g1 rna, Morc2a rna, Opn5 rna, Anapc2 rna, Lrrc33 rna, Rabggtb rna, Pdia6 rna, Tcf3 rna, Glt8d1 rna, Wdr61 rna, Inhbb rna, Adnp2 rna, Ilf3 rna, Ubp1 rna, Ranbp3 rna, R3hdm1 rna, Mcm7 rna, Xrn2 rna, Hiat1 rna, Mcm4 rna, Pa2g4 rna, P2rx4 rna, Dand5 rna, Slc29a1 rna, Elovl1 rna, Ccna2 rna, Rbm38 rna, Dtymk rna, Appbp2 rna, ORF61 rna, Mef2d rna, Mkrn1 rna, Tkt rna, Ddx49 rna, Dgkz rna, Amy1 rna, Nat10 rna, Ankzf1 rna, Cabin1 rna, Ptp4a2 rna, Lactb2 rna, Pml rna, Imp3 rna, Polr2d rna, Bst2 rna, Emd rna, 2010204K13Rik rna, D4Wsu53e rna, Lrrc71 rna, Rcl1 rna, Arhgap23 rna, Ahcy rna, Bhlhe40 rna, Cyb5r1 rna, Bag3 rna, Ivns1abp rna, Lphn1 rna, Ak2 rna, Spcs3 rna, Tug1 rna, Nedd8 rna, B4galt1 rna, Pitpnm2 rna, 2410001C21Rik rna, Actc1 rna, Rasal1 rna, Rnf123 rna, TDPOZ1 rna, 1300001I01Rik rna, Xrcc6bp1 rna, Rer1 rna, Cyb5b rna, Pcnp rna, Stmn1 rna, Nup62 rna, Gna11 rna, Ncapd2 rna, Dpp7 rna, Vipas39 rna, Arfgap1 rna, Cd72 rna, Mll2 rna, Klhdc2 rna, Mll3 rna, Rmnd1 rna, 2810008D09Rik rna, Wdr77 rna, Slc35c2 rna, Tlk2 rna, Pdcd6 rna, Irf3 rna, Rgl2 rna, Rrnad1 rna, Clk1 rna, BC005624 rna, Zcchc17 rna, Fermt3 rna, Dync1li1 rna, Ing4 rna, Ace rna, Mettl22 rna, Tef rna, Dnaja3 rna, Pafah1b3 rna, Pdcd11 rna, Atp2a1 rna, Sall1 rna, Ctsa rna, Atg4d rna, Rbm6 rna, Slc25a12 rna, Psmb7 rna, Dctn2 rna, Ino80 rna, Chtop rna, Fbxl3 rna, Bmi1 rna, Csnk1d rna, Arl1 rna, Clcn4-2 rna, Tuba3a rna, Oxct1 rna, Trim25 rna, Tbc1d23 rna, Pnp rna, Mbtd1 rna, Trim11 rna, Akt3 rna, Kif1c rna, Prpsap1 rna, Smap2 rna, Larp1 rna, Olfr456 rna, Supt4h1 rna, Spata2 rna, Uhrf1bp1l rna, Sae1 rna). rna immunoprecipitation, B cell, spleen, PMID 23553835